Combined lipase deficiency
KEGG disease H01101
Category: Inherited metabolic disorder

Combined lipase deficiency (CLD) is characterized by very severe hypertriglyceridemia, recurrent acute pancreatitis, eruptive cutaneous xanthomata, and hepatosplenomegaly. CLD is caused by mutations in lipase maturation factor 1 (LMF1). LMF1 is a chaperone of the endoplasmic reticulum and it is required for the post-translational activation of three vascular lipases, lipoprotein lipase, hepatic lipase and endothelial lipase.

Genes:
* LMF1 (lipase maturation factor 1)

Classification:
* Human diseases in ICD-11 classification > 05 Endocrine, nutritional or metabolic diseases > Metabolic disorders > Disorders of lipoprotein metabolism or certain specified lipidaemias > 5C80  Hyperlipoproteinaemia

Cross-references:
* ICD-11: 5C80
* MeSH: C535904
* OMIM: 246650

References:
* Peterfy M et al. Mutations in LMF1 cause combined lipase deficiency and severe hypertriglyceridemia. Nat Genet 39:1483-7 (2007) doi:10.1038/ng.2007.24
* Peterfy M. Lipase maturation factor 1: a lipase chaperone involved in lipid metabolism. Biochim Biophys Acta 1821:790-4 (2012) doi:10.1016/j.bbalip.2011.10.006
